Relations of Homo sapiens TPO in Comparative Toxicogenomics Database, through Pathway Commons
Gene-to-gene relations here were derived automatically, often by joining two papers through a shared chemical. They need not mean that one gene acts on the other.

TPO catalyses a step that follows the step catalysed by SLC5A5 [PMID 15671536, 15850642, 15941870, 16234306, 25595679].
TPO controls consumption of iodide salt [PMID 25595679].
TPO has its expression controlled by BRAF [PMID 26751190]; TSHB [PMID 26751190].
TPO has its state changed by ABCC1 [PMID 12018890, 23052202, 26598702]; AQP9 [PMID 15336539, 16968895, 19100828, 23563754, 25953102, 26598702]; CSF3 [PMID 22940758, 26598702]; CXCL8 [PMID 25435355, 28238931]; HSPA1A [PMID 25435355, 31730894]; SLC2A1 [PMID 17064664, 26598702].
TPO is affected by 1,3-benzothiazole-2-thiol [PMID 23959146, 25953703, 26884060, 31629072]; 17beta-hydroxy-5alpha-androstan-3-one [PMID 15953861]; 5-azacytidine [PMID 17679169]; 6-propyl-2-thiouracil [PMID 6205111, 22342233, 23959146, 26884060, 28973696, 31629072 and 1 more]; Arsenic [PMID 36861143]; Arsenic Trioxide [PMID 25595679, 26598702]; CGP 52608 [PMID 28238834]; Ethylenethiourea [PMID 7626075, 9248629, 31629072]; N(alpha)-methyl-L-tryptophan [PMID 31054353]; Silver [PMID 27180073]; all-trans-retinoic acid [PMID 17679169, 31600526]; amiodarone [PMID 18020914]; amitrole [PMID 20937625, 31629072]; asbestos [PMID 28722770]; benzo[a]pyrene [PMID 21809831, 25435355, 27901495]; benzo[e]pyrene [PMID 30157460]; benzophenone [PMID 21809831]; bisphenol A [PMID 31601247]; carbaryl [PMID 21809831]; cyclosporin A [PMID 27989131]; daidzein [PMID 31629072]; dibenz[a,h]anthracene [PMID 21809831]; dibutyl phthalate [PMID 21809831]; doxorubicin [PMID 29803840]; efavirenz [PMID 16030158].
TPO is affected by fulvestrant [PMID 31601247]; genistein [PMID 21809831, 31629072]; glutathione [PMID 25595679]; methapyrilene [PMID 30157460]; methimazole [PMID 6205111, 7626075, 9248629, 21809831, 22342233, 23959146 and 3 more]; methylmercury compound [PMID 21809831]; mono(2-ethylhexyl) phthalate [PMID 36005737]; nevirapine [PMID 16030158]; nitrogen dioxide [PMID 27448387]; oxymetholone [PMID 15953861]; ozone [PMID 27206323]; perfluorooctane-1-sulfonic acid [PMID 21809831]; propanal [PMID 26079696]; resorcinol [PMID 31629072]; silver(1+) nitrate [PMID 27180073]; sodium iodide [PMID 7626075]; testosterone [PMID 33359661]; triclosan; valproic acid [PMID 29154799]; vemurafenib [PMID 26751190]; vinclozolin [PMID 21809831]; vorinostat [PMID 26751190]; zineb [PMID 9248629]; ziram [PMID 9248629].
TPO is in a complex with RORA.